Diethylnitrosamine (part 13 of 18)
Rattus norvegicus, Comparative Toxicogenomics Database, MeSH D004052

- [Diethylnitrosamine co-treated with beta-Naphthoflavone] results in decreased expression of PPP4R1 mRNA (PMID 18164116)
- [Ascorbic Acid co-treated with kojic acid co-treated with Diethylnitrosamine] results in decreased expression of PRDX1 mRNA (PMID 18544905)
- [Diethylnitrosamine co-treated with kojic acid co-treated with Diethylnitrosamine] results in decreased expression of PRDX2 mRNA (PMID 18544905)
- [Diethylnitrosamine co-treated with Clofibric Acid] affects the expression of PRDX4 mRNA (PMID 17602206)
- [Diethylnitrosamine co-treated with caffeic acid phenethyl ester] results in decreased expression of PREP mRNA (PMID 20360939)
- [indole-3-carbinol co-treated with Diethylnitrosamine co-treated with Acetylcysteine] results in decreased expression of PRH1 mRNA (PMID 22129741)
- [Diethylnitrosamine co-treated with caffeic acid phenethyl ester] results in decreased expression of PRKACA mRNA (PMID 20360939)
- [Diethylnitrosamine co-treated with caffeic acid phenethyl ester] results in decreased expression of PRKAR2A mRNA (PMID 20360939)
- bicyclol inhibits the reaction [Diethylnitrosamine results in increased expression of PRKCA mRNA] (PMID 17106253)
- Plant Extracts inhibits the reaction [Diethylnitrosamine results in increased expression of PRKCA protein] (PMID 28804948)
- [Diethylnitrosamine co-treated with caffeic acid phenethyl ester] results in decreased expression of PRKCE mRNA (PMID 20360939)
- [2-Acetylaminofluorene co-treated with Diethylnitrosamine] results in increased expression of PRKCH mRNA (PMID 16158176)
- [Diethylnitrosamine co-treated with 2-Acetylaminofluorene] results in increased expression of PRKCH mRNA (PMID 14656948)
- [Diethylnitrosamine co-treated with Clofibric Acid] affects the expression of PRKD3 mRNA (PMID 17602206)
- [indole-3-carbinol co-treated with Diethylnitrosamine] results in increased expression of PRL3A1 mRNA (PMID 22129741)
- Acetylcysteine inhibits the reaction [[indole-3-carbinol co-treated with Diethylnitrosamine] results in increased expression of PRL7B1 mRNA] (PMID 22129741)
- [indole-3-carbinol co-treated with Diethylnitrosamine co-treated with Acetylcysteine] results in decreased expression of PRL7B1 mRNA (PMID 22129741)
- [indole-3-carbinol co-treated with Diethylnitrosamine] results in increased expression of PRL7B1 mRNA (PMID 22129741)
- Acetylcysteine inhibits the reaction [[indole-3-carbinol co-treated with Diethylnitrosamine] results in increased expression of PRLR mRNA] (PMID 22129741)
- [Diethylnitrosamine co-treated with beta-Naphthoflavone] results in decreased expression of PRLR mRNA (PMID 18164116)
- [Diethylnitrosamine co-treated with Clofibric Acid] affects the expression of PRLR mRNA (PMID 17602206)
- [indole-3-carbinol co-treated with Diethylnitrosamine co-treated with Acetylcysteine] results in decreased expression of PRLR mRNA (PMID 22129741)
- [indole-3-carbinol co-treated with Diethylnitrosamine] results in increased expression of PRLR mRNA (PMID 22129741)
- [Diethylnitrosamine co-treated with Clofibric Acid] affects the expression of PRMT1 mRNA (PMID 17602206)
- [Diethylnitrosamine co-treated with Clofibric Acid] affects the expression of PRMT5 mRNA (PMID 17602206)
- [Diethylnitrosamine co-treated with Thioacetamide] results in decreased expression of PRODH mRNA (PMID 28943392)
- [Diethylnitrosamine co-treated with Thioacetamide] results in decreased expression of PRODH2 mRNA (PMID 28943392)
- caffeic acid phenethyl ester inhibits the reaction [Diethylnitrosamine results in increased expression of PROK2 mRNA] (PMID 20360939)
- [Diethylnitrosamine co-treated with beta-Naphthoflavone] results in increased expression of PROM1 mRNA (PMID 18164116)
- [Diethylnitrosamine co-treated with caffeic acid phenethyl ester] results in increased expression of PROM1 mRNA (PMID 20360939)
- [indole-3-carbinol co-treated with Diethylnitrosamine] results in increased expression of PRR11 mRNA (PMID 22129741)
- [indole-3-carbinol co-treated with Diethylnitrosamine] results in increased expression of PRRG4 mRNA (PMID 22129741)
- [Diethylnitrosamine co-treated with caffeic acid phenethyl ester] results in decreased expression of PRSS12 mRNA (PMID 20360939)
- [Diethylnitrosamine co-treated with Phenobarbital] results in increased expression of PRSS23 mRNA (PMID 25374375)
- [Diethylnitrosamine co-treated with Phenobarbital] results in increased methylation of PRSS23 promoter (PMID 25374375)
- [Diethylnitrosamine co-treated with caffeic acid phenethyl ester] results in decreased expression of PRSS3 mRNA (PMID 20360939)
- [Diethylnitrosamine co-treated with beta-Naphthoflavone] results in increased expression of PRSS8 mRNA (PMID 18164116)
- Acetylcysteine inhibits the reaction [[indole-3-carbinol co-treated with Diethylnitrosamine] results in increased expression of PSAT1 mRNA] (PMID 22129741)
- [Diethylnitrosamine co-treated with beta-Naphthoflavone] results in increased expression of PSAT1 mRNA (PMID 18164116)
- [Diethylnitrosamine co-treated with Clofibric Acid] affects the expression of PSAT1 mRNA (PMID 17602206)
- [indole-3-carbinol co-treated with Diethylnitrosamine co-treated with Acetylcysteine] results in decreased expression of PSAT1 mRNA (PMID 22129741)
- [indole-3-carbinol co-treated with Diethylnitrosamine] results in increased expression of PSAT1 mRNA (PMID 22129741)
- [indole-3-carbinol co-treated with Diethylnitrosamine] results in increased expression of PSD3 mRNA (PMID 22129741)
- [Diethylnitrosamine co-treated with caffeic acid phenethyl ester] results in decreased expression of PSMA7 mRNA (PMID 20360939)
- [Diethylnitrosamine co-treated with Clofibric Acid] affects the expression of PSMB10 mRNA (PMID 17602206)
- [Diethylnitrosamine co-treated with Clofibric Acid] affects the expression of PTBP1 mRNA (PMID 17602206)
- 3,4,5,4'-tetramethoxystilbene affects the reaction [[Diethylnitrosamine co-treated with Phenobarbital] results in increased expression of PTEN mRNA] (PMID 27048571)
- [Diethylnitrosamine co-treated with Phenobarbital] results in increased expression of PTEN mRNA (PMID 27048571)
- morin inhibits the reaction [Diethylnitrosamine results in decreased expression of PTEN protein modified form] (PMID 19931519)
- [Diethylnitrosamine co-treated with beta-Naphthoflavone] results in increased expression of PTGDS mRNA (PMID 18164116)
- [Diethylnitrosamine co-treated with beta-Naphthoflavone] results in decreased expression of PTGFR mRNA (PMID 18164116)
- [2-Acetylaminofluorene co-treated with Diethylnitrosamine] results in increased expression of PTGR1 mRNA (PMID 16158176)
- [Diethylnitrosamine co-treated with Thioacetamide] results in increased expression of PTGR1 mRNA (PMID 28943392)
- [Fenofibrate co-treated with Diethylnitrosamine] results in decreased expression of PTGS1 mRNA (PMID 18253720)
- 5,7-dimethoxyflavone inhibits the reaction [Diethylnitrosamine results in increased expression of PTGS2 mRNA] (PMID 21554863)
- 5,7-dimethoxyflavone inhibits the reaction [Diethylnitrosamine results in increased expression of PTGS2 protein] (PMID 21554863)
- chrysin inhibits the reaction [[Diethylnitrosamine co-treated with ferric nitrilotriacetate] results in increased expression of PTGS2 protein] (PMID 23194824)
- chrysin inhibits the reaction [Diethylnitrosamine results in increased expression of PTGS2 mRNA] (PMID 21167192)
- [Copper co-treated with Diethylnitrosamine co-treated with Iron] results in increased expression of PTGS2 protein (PMID 20302851)
- [Diethylnitrosamine co-treated with 2-Acetylaminofluorene] results in increased expression of PTGS2 protein (PMID 23665045)
- [Diethylnitrosamine co-treated with beta-Naphthoflavone] results in increased expression of PTGS2 mRNA (PMID 18164116, 20045035)
- [Diethylnitrosamine co-treated with beta-Naphthoflavone] results in increased expression of PTGS2 protein (PMID 20045035)
- [Diethylnitrosamine co-treated with ferric nitrilotriacetate] results in increased expression of PTGS2 protein (PMID 23194824, 30098279)
- [Diethylnitrosamine co-treated with Thioacetamide] results in increased expression of PTGS2 mRNA (PMID 23830814)
- Diosmin inhibits the reaction [[Diethylnitrosamine co-treated with 2-Acetylaminofluorene] results in increased expression of PTGS2 protein] (PMID 23665045)
- Hesperidin inhibits the reaction [[Diethylnitrosamine co-treated with ferric nitrilotriacetate] results in increased expression of PTGS2 protein] (PMID 30098279)
- isoquercitrin inhibits the reaction [[Diethylnitrosamine co-treated with beta-Naphthoflavone] results in increased expression of PTGS2 mRNA] (PMID 20045035)
- isoquercitrin inhibits the reaction [[Diethylnitrosamine co-treated with beta-Naphthoflavone] results in increased expression of PTGS2 protein] (PMID 20045035)
- morin inhibits the reaction [Diethylnitrosamine results in increased expression of PTGS2 mRNA] (PMID 19539802)
- morin inhibits the reaction [Diethylnitrosamine results in increased expression of PTGS2 protein] (PMID 19539802)
- neferine inhibits the reaction [Diethylnitrosamine results in increased expression of PTGS2 mRNA] (PMID 30423403)
- neferine inhibits the reaction [Diethylnitrosamine results in increased expression of PTGS2 protein] (PMID 30423403)
- Resveratrol inhibits the reaction [Diethylnitrosamine results in increased expression of PTGS2 protein] (PMID 20405173)
- Thioctic Acid inhibits the reaction [[Diethylnitrosamine co-treated with Thioacetamide] results in increased expression of PTGS2 mRNA] (PMID 23830814)
- [Diethylnitrosamine co-treated with Clofibric Acid] affects the expression of PTH1R mRNA (PMID 17602206)
- [indole-3-carbinol co-treated with Diethylnitrosamine co-treated with Acetylcysteine] results in decreased expression of PTK6 mRNA (PMID 22129741)
- [Diethylnitrosamine co-treated with Clofibric Acid] affects the expression of PTMA mRNA (PMID 17602206)
- [Diethylnitrosamine co-treated with beta-Naphthoflavone] results in increased expression of PTN mRNA (PMID 18164116)
- [Diethylnitrosamine co-treated with caffeic acid phenethyl ester] results in increased expression of PTPN1 mRNA (PMID 20360939)
- [Diethylnitrosamine co-treated with beta-Naphthoflavone] results in increased expression of PTPN3 mRNA (PMID 18164116)
- [Diethylnitrosamine co-treated with Clofibric Acid] affects the expression of PTPRD mRNA (PMID 17602206)
- [Diethylnitrosamine co-treated with Thioacetamide] results in decreased expression of PTPRD mRNA (PMID 28943392)
- [Diethylnitrosamine co-treated with Clofibric Acid] affects the expression of PTPRF mRNA (PMID 17602206)
- [Diethylnitrosamine co-treated with Clofibric Acid] affects the expression of PTPRJ mRNA (PMID 17602206)
- [indole-3-carbinol co-treated with Diethylnitrosamine] results in increased expression of PTPRT mRNA (PMID 22129741)
- [Diethylnitrosamine co-treated with beta-Naphthoflavone] results in increased expression of PTTG1 mRNA (PMID 18164116)
- [Diethylnitrosamine co-treated with Clofibric Acid] affects the expression of PUS1 mRNA (PMID 17602206)
- [Diethylnitrosamine co-treated with caffeic acid phenethyl ester] results in decreased expression of PZP mRNA (PMID 20360939)
- [Diethylnitrosamine co-treated with beta-Naphthoflavone] results in decreased expression of QPRT mRNA (PMID 18164116)
- [Diethylnitrosamine co-treated with Clofibric Acid] affects the expression of QPRT mRNA (PMID 17602206)
- [Diethylnitrosamine co-treated with Clofibric Acid] affects the expression of RAB11B mRNA (PMID 17602206)
- Acetylcysteine inhibits the reaction [[indole-3-carbinol co-treated with Diethylnitrosamine] results in increased expression of RAB30 mRNA] (PMID 22129741)
- [indole-3-carbinol co-treated with Diethylnitrosamine co-treated with Acetylcysteine] results in decreased expression of RAB30 mRNA (PMID 22129741)
- [indole-3-carbinol co-treated with Diethylnitrosamine] results in increased expression of RAB30 mRNA (PMID 22129741)
- [Diethylnitrosamine co-treated with Clofibric Acid] affects the expression of RAB3D mRNA (PMID 17602206)
- [Diethylnitrosamine co-treated with Clofibric Acid] affects the expression of RAB6A mRNA (PMID 17602206)
- Plant Extracts inhibits the reaction [Diethylnitrosamine results in increased expression of RAC1 protein] (PMID 28804948)
- [indole-3-carbinol co-treated with Diethylnitrosamine] results in increased expression of RAD18 mRNA (PMID 22129741)
- [Diethylnitrosamine co-treated with kojic acid co-treated with Diethylnitrosamine] results in decreased expression of RAD23A mRNA (PMID 18544905)
- [Fenofibrate co-treated with Diethylnitrosamine] results in decreased expression of RAD50 mRNA (PMID 18253720)
- [Diethylnitrosamine co-treated with Phenobarbital] results in increased expression of RAF1 protein (PMID 7526561)
- [Diethylnitrosamine co-treated with Polychlorinated Biphenyls] results in increased expression of RAF1 protein (PMID 7526561)
- [indole-3-carbinol co-treated with Diethylnitrosamine co-treated with Acetylcysteine] results in increased expression of RAF1 mRNA (PMID 22129741)
- [indole-3-carbinol co-treated with Diethylnitrosamine] results in increased expression of RAF1 mRNA (PMID 22129741)
- [Diethylnitrosamine co-treated with caffeic acid phenethyl ester] results in decreased expression of RAMP1 mRNA (PMID 20360939)
- [Diethylnitrosamine co-treated with Clofibric Acid] affects the expression of RAN mRNA (PMID 17602206)
- [Diethylnitrosamine co-treated with beta-Naphthoflavone] results in increased expression of RAP1GAP mRNA (PMID 18164116)
- [Diethylnitrosamine co-treated with Clofibric Acid] affects the expression of RAPGEF4 mRNA (PMID 17602206)
- [Diethylnitrosamine co-treated with kojic acid co-treated with Diethylnitrosamine] results in decreased expression of RARA mRNA (PMID 18544905)
- [Fenofibrate co-treated with Diethylnitrosamine] results in decreased expression of RARA mRNA (PMID 18253720)
- [Diethylnitrosamine co-treated with kojic acid co-treated with Diethylnitrosamine] results in decreased expression of RARB mRNA (PMID 18544905)
- [Diethylnitrosamine co-treated with kojic acid] results in increased expression of RARB mRNA (PMID 18544905)
- [Fenofibrate co-treated with Diethylnitrosamine] results in decreased expression of RARB mRNA (PMID 18253720)
- [Diethylnitrosamine co-treated with Clofibric Acid] affects the expression of RASD1 mRNA (PMID 17602206)
- [Diethylnitrosamine co-treated with beta-Naphthoflavone] results in increased expression of RASL11B mRNA (PMID 18164116)
- [Diethylnitrosamine co-treated with Methylcholanthrene] results in decreased expression of RASSF1 protein (PMID 20970405)
- [Diethylnitrosamine co-treated with Methylcholanthrene] results in increased methylation of RASSF1 promoter (PMID 20970405)
- [Diethylnitrosamine co-treated with beta-Naphthoflavone] results in decreased expression of RB1 mRNA (PMID 18164116)
- [Diethylnitrosamine co-treated with beta-Naphthoflavone] results in increased expression of RB1 mRNA (PMID 18164116)
- [Diethylnitrosamine co-treated with Clofibric Acid] affects the expression of RB1 mRNA (PMID 17602206)
- [Diethylnitrosamine co-treated with beta-Naphthoflavone] results in increased expression of RCAN1 mRNA (PMID 18164116)
- [Diethylnitrosamine co-treated with caffeic acid phenethyl ester] results in increased expression of RCAN1 mRNA (PMID 20360939)
- [Diethylnitrosamine co-treated with beta-Naphthoflavone] results in decreased expression of RCBTB1 mRNA (PMID 18164116)
- [Diethylnitrosamine co-treated with Thioacetamide] results in increased expression of RCN1 mRNA (PMID 28943392)
- [Diethylnitrosamine co-treated with Clofibric Acid] affects the expression of RDH7 mRNA (PMID 17602206)
- [Diethylnitrosamine co-treated with Thioacetamide] results in decreased expression of RDH7 mRNA (PMID 28943392)
- [Diethylnitrosamine co-treated with Clofibric Acid] affects the expression of RECQL mRNA (PMID 17602206)
- [Diethylnitrosamine co-treated with Thioacetamide] results in increased expression of REEP5 mRNA (PMID 28943392)
- [indole-3-carbinol co-treated with Diethylnitrosamine] results in increased expression of REEP5 mRNA (PMID 22129741)
- [Diethylnitrosamine co-treated with beta-Naphthoflavone] results in increased expression of REEP6 mRNA (PMID 18164116)
- [indole-3-carbinol co-treated with Diethylnitrosamine] results in increased expression of REEP6 mRNA (PMID 22129741)
- [Diethylnitrosamine co-treated with beta-Naphthoflavone] results in increased expression of REG4 mRNA (PMID 18164116)
- 5,7-dimethoxyflavone inhibits the reaction [Diethylnitrosamine results in increased expression of RELA mRNA] (PMID 21554863)
- 5,7-dimethoxyflavone inhibits the reaction [Diethylnitrosamine results in increased expression of RELA protein modified form] (PMID 21554863)
- [alogliptin co-treated with taxifolin] inhibits the reaction [[Diethylnitrosamine co-treated with Carbon Tetrachloride] results in increased expression of RELA protein] (PMID 33840231)
- alogliptin inhibits the reaction [[Diethylnitrosamine co-treated with Carbon Tetrachloride] results in increased expression of RELA protein] (PMID 33840231)
- Chloroquine inhibits the reaction [[Diethylnitrosamine co-treated with N-nitrosomorpholine] results in increased expression of RELA protein] (PMID 24990399)
- chrysin inhibits the reaction [[Diethylnitrosamine co-treated with ferric nitrilotriacetate] results in increased localization of RELA protein] (PMID 23194824)
- chrysin inhibits the reaction [Diethylnitrosamine results in increased expression of RELA mRNA] (PMID 21167192)
- chrysin inhibits the reaction [Diethylnitrosamine results in increased expression of RELA protein] (PMID 21167192)
- [Dietary Fats co-treated with Diethylnitrosamine] results in increased expression of RELA protein (PMID 19004024)
- [Diethylnitrosamine co-treated with Carbon Tetrachloride] results in increased expression of RELA protein (PMID 33840231)
- [Diethylnitrosamine co-treated with ferric nitrilotriacetate] results in increased localization of RELA protein (PMID 23194824)
- [Diethylnitrosamine co-treated with N-nitrosomorpholine] results in increased expression of RELA protein (PMID 24990399)
- Diethylnitrosamine results in increased activity of and results in increased localization of RELA protein (PMID 20405173)
- morin inhibits the reaction [Diethylnitrosamine results in increased expression of RELA mRNA] (PMID 19539802)
- morin inhibits the reaction [Diethylnitrosamine results in increased expression of RELA protein] (PMID 19539802)
- morin inhibits the reaction [Diethylnitrosamine results in increased localization of RELA protein] (PMID 19539802)
- Resveratrol inhibits the reaction [Diethylnitrosamine results in increased activity of and results in increased localization of RELA protein] (PMID 20405173)
- taxifolin inhibits the reaction [[Diethylnitrosamine co-treated with Carbon Tetrachloride] results in increased expression of RELA protein] (PMID 33840231)
- [Diethylnitrosamine co-treated with caffeic acid phenethyl ester] results in decreased expression of REM2 mRNA (PMID 20360939)
- [Diethylnitrosamine co-treated with caffeic acid phenethyl ester] results in decreased expression of RET mRNA (PMID 20360939)
- [Diethylnitrosamine co-treated with beta-Naphthoflavone] results in decreased expression of RETNLG mRNA (PMID 18164116)
- [Diethylnitrosamine co-treated with Clofibric Acid] affects the expression of REXO2 mRNA (PMID 17602206)
- [Diethylnitrosamine co-treated with caffeic acid phenethyl ester] results in decreased expression of RFC1 mRNA (PMID 20360939)
- [2-Acetylaminofluorene co-treated with Diethylnitrosamine] results in decreased expression of RGN mRNA (PMID 16158176)
- [Diethylnitrosamine co-treated with 2-Acetylaminofluorene] results in decreased expression of RGN mRNA (PMID 14656948)
- [Diethylnitrosamine co-treated with beta-Naphthoflavone] results in increased expression of RGN mRNA (PMID 18164116)
- [Diethylnitrosamine co-treated with Clofibric Acid] affects the expression of RGN mRNA (PMID 17602206)
- [Diethylnitrosamine co-treated with Thioacetamide] results in increased expression of RGS11 mRNA (PMID 28943392)
- [Diethylnitrosamine co-treated with beta-Naphthoflavone] results in decreased expression of RGS12 mRNA (PMID 18164116)
- [Diethylnitrosamine co-treated with beta-Naphthoflavone] results in decreased expression of RGS16 mRNA (PMID 18164116)
- [Diethylnitrosamine co-treated with Clofibric Acid] affects the expression of RGS16 mRNA (PMID 17602206)
- [indole-3-carbinol co-treated with Diethylnitrosamine co-treated with Acetylcysteine] results in decreased expression of RGS16 mRNA (PMID 22129741)
- [Diethylnitrosamine co-treated with beta-Naphthoflavone] results in increased expression of RGS4 mRNA (PMID 18164116)
- [Diethylnitrosamine co-treated with caffeic acid phenethyl ester] results in decreased expression of RGS6 mRNA (PMID 20360939)
- [indole-3-carbinol co-treated with Diethylnitrosamine co-treated with Acetylcysteine] results in decreased expression of RGSL2H mRNA (PMID 22129741)
- [indole-3-carbinol co-treated with Diethylnitrosamine] results in increased expression of RHBDL2 mRNA (PMID 22129741)
- [Diethylnitrosamine co-treated with beta-Naphthoflavone] results in increased expression of RHBG mRNA (PMID 18164116)
- [indole-3-carbinol co-treated with Diethylnitrosamine] results in increased expression of RHBG mRNA (PMID 22129741)
- [Diethylnitrosamine co-treated with Clofibric Acid] affects the expression of RHOQ mRNA (PMID 17602206)
- [Diethylnitrosamine co-treated with beta-Naphthoflavone] results in increased expression of RHOX5 mRNA (PMID 18164116)
- [indole-3-carbinol co-treated with Diethylnitrosamine] results in increased expression of RIC3 mRNA (PMID 22129741)
- [indole-3-carbinol co-treated with Diethylnitrosamine] results in increased expression of RILPL1 mRNA (PMID 22129741)
- [indole-3-carbinol co-treated with Diethylnitrosamine co-treated with Acetylcysteine] results in decreased expression of RNASE2 mRNA (PMID 22129741)
- [Diethylnitrosamine co-treated with Thioacetamide] results in decreased expression of RNASE4 mRNA (PMID 28943392)
- [Diethylnitrosamine co-treated with Clofibric Acid] affects the expression of RNASEH2A mRNA (PMID 17602206)
- [indole-3-carbinol co-treated with Diethylnitrosamine co-treated with Acetylcysteine] results in decreased expression of RNF125 mRNA (PMID 22129741)
- [indole-3-carbinol co-treated with Diethylnitrosamine] results in increased expression of RNF170 mRNA (PMID 22129741)
- [Diethylnitrosamine co-treated with Clofibric Acid] affects the expression of ROCK1 mRNA (PMID 17602206)
- [indole-3-carbinol co-treated with Diethylnitrosamine] results in increased expression of ROGDI mRNA (PMID 22129741)
- [indole-3-carbinol co-treated with Diethylnitrosamine co-treated with Acetylcysteine] results in decreased expression of RORA mRNA (PMID 22129741)
- [Diethylnitrosamine co-treated with caffeic acid phenethyl ester] results in decreased expression of RPE65 mRNA (PMID 20360939)
- [Diethylnitrosamine co-treated with caffeic acid phenethyl ester] results in decreased expression of RPH3A mRNA (PMID 20360939)
- [Diethylnitrosamine co-treated with Clofibric Acid] affects the expression of RPL10 mRNA (PMID 17602206)
- [Diethylnitrosamine co-treated with Clofibric Acid] affects the expression of RPL13 mRNA (PMID 17602206)
- [Diethylnitrosamine co-treated with Clofibric Acid] affects the expression of RPL18 mRNA (PMID 17602206)
- [Diethylnitrosamine co-treated with Clofibric Acid] affects the expression of RPL22 mRNA (PMID 17602206)
- [Diethylnitrosamine co-treated with Clofibric Acid] affects the expression of RPL24 mRNA (PMID 17602206)
- caffeic acid phenethyl ester inhibits the reaction [Diethylnitrosamine results in increased expression of RPL26 mRNA] (PMID 20360939)
- [Diethylnitrosamine co-treated with Clofibric Acid] affects the expression of RPL27 mRNA (PMID 17602206)
- [Diethylnitrosamine co-treated with Clofibric Acid] affects the expression of RPL28 mRNA (PMID 17602206)
- [Diethylnitrosamine co-treated with Clofibric Acid] affects the expression of RPL3 mRNA (PMID 17602206)
- [indole-3-carbinol co-treated with Diethylnitrosamine] results in increased expression of RPL31 mRNA (PMID 22129741)
- [Diethylnitrosamine co-treated with Clofibric Acid] affects the expression of RPL32 mRNA (PMID 17602206)
- [Diethylnitrosamine co-treated with Clofibric Acid] affects the expression of RPL34 mRNA (PMID 17602206)
- [Diethylnitrosamine co-treated with Clofibric Acid] affects the expression of RPL37 mRNA (PMID 17602206)
- [Diethylnitrosamine co-treated with Clofibric Acid] affects the expression of RPL41 mRNA (PMID 17602206)
- [Diethylnitrosamine co-treated with Clofibric Acid] affects the expression of RPL8 mRNA (PMID 17602206)
- [2-Acetylaminofluorene co-treated with Diethylnitrosamine] results in increased expression of RPLP0 mRNA (PMID 16158176)
- [Diethylnitrosamine co-treated with 2-Acetylaminofluorene] results in increased expression of RPLP0 mRNA (PMID 14656948)
- [Diethylnitrosamine co-treated with Clofibric Acid] affects the expression of RPN2 mRNA (PMID 17602206)
- [Diethylnitrosamine co-treated with Clofibric Acid] affects the expression of RPS10 mRNA (PMID 17602206)
- [Diethylnitrosamine co-treated with Clofibric Acid] affects the expression of RPS15 mRNA (PMID 17602206)
- [Diethylnitrosamine co-treated with Clofibric Acid] affects the expression of RPS15A mRNA (PMID 17602206)
- [Diethylnitrosamine co-treated with Clofibric Acid] affects the expression of RPS18 mRNA (PMID 17602206)
- [Diethylnitrosamine co-treated with Clofibric Acid] affects the expression of RPS2 mRNA (PMID 17602206)
- [Diethylnitrosamine co-treated with Clofibric Acid] affects the expression of RPS24 mRNA (PMID 17602206)
- [Diethylnitrosamine co-treated with Phenobarbital] results in decreased methylation of RPS24 promoter (PMID 25374375)
- [Diethylnitrosamine co-treated with Phenobarbital] results in increased expression of RPS24 mRNA (PMID 25374375)
- [Diethylnitrosamine co-treated with Clofibric Acid] affects the expression of RPS27 mRNA (PMID 17602206)
- [Diethylnitrosamine co-treated with Clofibric Acid] affects the expression of RPS29 mRNA (PMID 17602206)
- [Diethylnitrosamine co-treated with Clofibric Acid] affects the expression of RPS3 mRNA (PMID 17602206)
- [Diethylnitrosamine co-treated with caffeic acid phenethyl ester] results in decreased expression of RPS3A mRNA (PMID 20360939)
- [Diethylnitrosamine co-treated with Clofibric Acid] affects the expression of RPS3A mRNA (PMID 17602206)
- [indole-3-carbinol co-treated with Diethylnitrosamine] results in increased expression of RPS4Y2 mRNA (PMID 22129741)
- [Diethylnitrosamine co-treated with Clofibric Acid] affects the expression of RPS5 mRNA (PMID 17602206)
- [Diethylnitrosamine co-treated with Clofibric Acid] affects the expression of RPS6 mRNA (PMID 17602206)
- [Diethylnitrosamine co-treated with beta-Naphthoflavone] results in decreased expression of RPS6KA2 mRNA (PMID 18164116)
- [Diethylnitrosamine co-treated with caffeic acid phenethyl ester] results in decreased expression of RPS9 mRNA (PMID 20360939)
- [Diethylnitrosamine co-treated with Clofibric Acid] affects the expression of RPS9 mRNA (PMID 17602206)
- [indole-3-carbinol co-treated with Diethylnitrosamine] results in increased expression of RRM2 mRNA (PMID 22129741)
- [Diethylnitrosamine co-treated with Clofibric Acid] affects the expression of RRS1 mRNA (PMID 17602206)
- [Diethylnitrosamine co-treated with caffeic acid phenethyl ester] results in decreased expression of RT1-A3 mRNA (PMID 20360939)
- [Diethylnitrosamine co-treated with Phenobarbital] results in decreased methylation of RT1-CE5 promoter (PMID 25374375)
- [Diethylnitrosamine co-treated with Phenobarbital] results in increased expression of RT1-CE5 mRNA (PMID 25374375)
- [Diethylnitrosamine co-treated with Clofibric Acid] affects the expression of RT1-DA mRNA (PMID 17602206)
- [Diethylnitrosamine co-treated with Thioacetamide] results in increased expression of RT1-DA mRNA (PMID 28943392)
- [Diethylnitrosamine co-treated with Thioacetamide] results in increased expression of RT1-DB1 mRNA (PMID 28943392)
- [Diethylnitrosamine co-treated with beta-Naphthoflavone] results in increased expression of RT1-EC2 mRNA (PMID 18164116)
- [Diethylnitrosamine co-treated with caffeic acid phenethyl ester] results in decreased expression of RT1-N1 mRNA (PMID 20360939)
- [Diethylnitrosamine co-treated with caffeic acid phenethyl ester] results in decreased expression of RT1-S3 mRNA (PMID 20360939)
- [Diethylnitrosamine co-treated with caffeic acid phenethyl ester] results in increased expression of RT1-S3 mRNA (PMID 20360939)
- [Diethylnitrosamine co-treated with Clofibric Acid] affects the expression of RT1-T24-4 mRNA (PMID 17602206)
- [Diethylnitrosamine co-treated with Clofibric Acid] affects the expression of RTF1 mRNA (PMID 17602206)
- [Diethylnitrosamine co-treated with beta-Naphthoflavone] results in increased expression of RTKN mRNA (PMID 18164116)
- [Diethylnitrosamine co-treated with Thioacetamide] results in increased expression of RTKN mRNA (PMID 28943392)
